Equation: xylitol + O2 = D-xylose + H2O2
Left side:
- xylitol: CHEBI:17151; formula C5H12O5, charge 0; SMILES OC[C@@H](O)[C@H](O)[C@@H](O)CO
- O2 [dioxygen]: CHEBI:15379; formula O2, charge 0; SMILES O=O
Right side:
- D-xylose [D-xylopyranose]: CHEBI:53455; formula C5H10O5, charge 0; SMILES OC1OC[C@@H](O)[C@H](O)[C@H]1O
- H2O2 [hydrogen peroxide]: CHEBI:16240; formula H2O2, charge 0; SMILES OO
Reaction SMILES (left to right): OC[C@@H](O)[C@H](O)[C@@H](O)CO.O=O>>OC1OC[C@@H](O)[C@H](O)[C@H]1O.[H]OO[H]
Status: approved, chemically balanced.

Enzymes curated in Swiss-Prot (2 proteins, 2 organisms):
- Streptomyces coelicolor (strain ATCC BAA-471 / A3(2) / M145): xyoA (Q9ZBU1; experimental; PMID:17517896)
- Streptomyces sp. (strain IKD472 / FERM P-14339): xyoA (Q9KX73; experimental; PMID:16232758)

Literature: PMID:18154360, PMID:16232758, PMID:17517896

Enzyme classification: EC 1.1.3.41, alditol oxidase
Gene Ontology function: GO:0050582 xylitol oxidase activity
Cross-references: MetaCyc 1.1.3.41-RXN; KEGG R07152
Rhea entry RHEA:22308.
